Text mining of the figure suggests these Homo sapiens genes: TF, SLC1A5, GLS, GSS, GPX4

Caption: Schematic illustration of ferroptosis signaling pathway. Ferroptosis starts with Fe3+-bound transferrin (Tf) endocytosis via transferrin receptor 1 (TfR1). After endocytosis, Fe3+ is released from the Tf–TfR1 complex and is reduced to Fe2+ by endosomal metalloreductase, STEAP. Fe2+ can be transported and stored in ferritin by divalent metal transporter 1 (DMT1 or SLC11A2) or remain in the cytoplasm as a labile iron (Fe2+) pool (LIP). Fe2+-/Fe3+-catalyzed Fenton reaction generates the hydroxyl radical (OH•) that reacts with membrane lipids (the free polyunsaturated fatty acids or PUFA-OH) and produces lipid peroxidation product, PUFA-OOH. Lipid peroxidation can also occur via enzymes such as lipoxygenases (LOXs) such as 15-LOX-1 isoform and P450 oxidoreductase. Ferroptosis can be interdicted by iron chelators, antioxidants, and glutathione peroxidase 4 (GPX4) that converts PUFA-OOH back to PUFA-OH, using glutathione (GSH) as a substrate. GSH synthesis occurs via the entry of cystine into the cell by system Xc− [36]. Created with BioRender.com
Paper: A Concise Review on Oxidative Stress-Mediated Ferroptosis and Cuproptosis in Alzheimer’s Disease. Xudong Huang, et al. Cells. 2023 May;12(10). PMC10216514, F5
Pathway figure: Ferroptosis signaling pathway
